Unraveling the IGF System Interactome in Sarcomas Exploits Novel Therapeutic Options
Unraveling the IGF System Interactome in Sarcomas Exploits Novel Therapeutic Options. Caterina Mancarella, et al. Cells. 2021 Aug;10(8):2075. PMC8392407, F1

Schematic representation of the functional connections between the IGF system and the Ephrin axis in cancer. IGFs binding to their cognate receptors, IGF1R or IR-A, promote receptors phosphorylation and downstream activation of the PI3K/Akt pathway. Akt and MAPK phosphorylate EphA2 at Ser897 and promote ligand-independent activity of EphA2. The IR-A phosphorylates EphB4 at Tyr987, avoiding receptor ubiquitination and degradation, thereby maintaining EphB4 steady-state levels. mRNA expression of EphB4 is sustained by Akt-driven signals to the nucleus but the mechanism underlying this effect is not well characterized. Biological responses critical for cancer development and progression are reported.

Possible Homo sapiens genes, matched automatically to the figure's text: EPHA2, IGF1, IGF1R, TF, EPHB4, IGF2
